Pentose phosphate pathway
Anopheles gambiae pathway, WikiPathways WP1231
This pathway was inferred from Homo sapiens pathway WP134(r30180)] with a 62% conversion rate.
Classified as: pentose phosphate pathway

The pentose phosphate pathway is a process of glucose turnover that produces NADPH as reducing equivalents and pentoses as essential parts of nucleotides. This metabolic pathway is parallel to glycolysis. It generates NADPH and pentoses (5-carbon sugars) as well as ribose 5-phosphate, the last one a precursor for the synthesis of nucleotides. While it does involve oxidation of glucose, its primary role is anabolic rather than catabolic. The pathway is especially important in erythrocytes.
There are two distinct phases in the pathway. The first is the oxidative phase, in which NADPH is generated, and the second is the non-oxidative synthesis of 5-carbon sugars.

D. Voet & J.G. Voet (1990) Biochemistry, John Wiley & Sons, New York, pp. 577-583.

Interactions:
- Glucose-6-Phosphate -> 6-Phosphonoglucono-delta-lactone (stimulated by G6PD (Zw))
- 6-Phosphonoglucono-delta-lactone -> 6-Phosphogluconate (stimulated by AgaP_AGAP010866 (LOC1271093))
- 6-Phosphogluconate -> Ribulose-5-Phosphate (stimulated by AgaP_AGAP004197 (Pgd))
- Ribulose-5-Phosphate -> Ribose-5-Phosphate (stimulated by AgaP_AGAP011457 (Rpi))
- Ribulose-5-Phosphate -> Xylulose-5-Phosphate (stimulated by AgaP_AGAP005080 (Rpe))
- Ribose-5-Phosphate -> Nucleotide Biosynthesis (dashed line)
- Ribose-5-Phosphate is linked to TKT
- TKT -> + (Sedoheptulose-7-Phosphate, Glyceraldehyde-3-phosphate)
- + (Sedoheptulose-7-Phosphate, Glyceraldehyde-3-phosphate) -> + (Erythrose-4-Phosphate, Fructose-6-Phosphate) (stimulated by AgaP_AGAP011800 (Taldo))
- Xylulose-5-Phosphate is linked to TKT
- TKT -> + (Fructose-6-Phosphate, Glyceraldehyde-3-phosphate)
- + (Fructose-6-Phosphate, Glyceraldehyde-3-phosphate) -> Glycolysis/Gluconeogenesis (dashed line)
- Fructose-6-Phosphate is linked to TKT

Genes and proteins (6): Zw, LOC1271093, Rpe, Taldo, Rpi, Pgd

Metabolites: Sedoheptulose-7-Phosphate, Fructose-6-Phosphate, Xylulose-5-Phosphate, Glyceraldehyde-3-phosphate, Ribose-5-Phosphate, 6-Phosphogluconate, Erythrose-4-Phosphate, Ribulose-5-Phosphate, Glucose-6-Phosphate, 6-Phosphonoglucono-delta-lactone

Diagram labels: (Hexose Monophosphosphate Shunt; or Phosphogluconate Pathway)